Reaction: G10535(n+1) + H2O <=> D-Fructose + G10535(n)
KEGG reaction R06208

## Equation
G10535(n+1) + H2O <=> D-Fructose + G10535(n)

## Compounds
- H2O (C00001, H2O)
- D-Fructose (C00095, C6H12O6)

## Enzymes
- fructan beta-fructosidase (EC 3.2.1.80)

## Comment
- Same as: R00879
